SNX5
Type: protein
Organism: Homo sapiens
Identifier: Q9Y5X3
Protein name: Sorting nexin-5

Targets:
SNX5 up-regulates the activity of DOCK1 by binding. PMID 18596235
SNX5 down-regulates the quantity of IGF1R by binding. PMID 32150533
SNX5 down-regulates the quantity of IGF2R by binding. PMID 32150533